Transport systems of one family in the Transporter Classification Database (Putative transport proteins).

Uncharacterized protein of 167 aas and 4 TMSs
  Example: UP of Mycoplasma hominis [Tenericutes]
  Protein: D1J7N1 - Mycoplasma hominis ATCC 23114 chromosome complete genome - Mycoplasma hominis (strain ATCC 23114 / NBRC 14850 / NCTC 10111 / PG21) - 4 TMS

Uncharacterized protein of 162 aas and 4 TMSs.
  Example: UP of Mycoplasma spumans
  Protein: WP_027122517 - WP_027122517.1 hypothetical protein - Mycoplasma spumans - 4 TMS

This is The Uncharacterized Bacterial 4 TMS Protein (UB4P) Family (TC 9.B.58).